# TPP regulon

Organism: Ralstonia eutropha H16
Source: RegPrecise 3
Regulator type: RNA regulatory element
Size: 6 genes in 1 operons
Method: comparative genomics reconstruction; positions are relative to the first gene's start codon

Regulated operons:
Operon thiC-thiO-thiS-thiG-thiE-h16_A0240
  Element: GGATGAAACAGGGGT... at -201 (score 66.5)
  thiC (H16_A0235): Phosphomethylpyrimidine synthase
  thiO (H16_A0236): Glycine oxidase ThiO (EC 1.4.3.19)
  thiS (H16_A0237): Sulfur carrier protein ThiS
  thiG (H16_A0238): Thiazole synthase
  thiE (H16_A0239): Thiamin-phosphate pyrophosphorylase (EC 2.5.1.3)
  h16_A0240 (H16_A0240): Acetyltransferase, GNAT family

Biological process: Thiamine biosynthesis
Effector: Thiamine pyrophosphate
Regulator family: RF00059
Regulog: TPP - Ralstonia
